HTH-type transcriptional repressor CytR (cytR, b3934, UniProt P0ACN7)

Organism: Escherichia coli K-12 MG1655
General function: transcription, DNA-templated
Specific function: This protein negatively controls the transcription initiation of genes such as deoCABD, udp, and cdd encoding catabolizing enzymes and nupC, nupG, and tsx encoding transporting and pore-forming proteins. Binds cytidine and adenosine as effectors.

Gene Ontology:
Function: negative regulation of transcription, DNA-templated; sequence-specific DNA binding transcription factor activity; transcription regulatory region sequence-specific DNA binding; transcription, DNA-templated